Transcription factor: HOXB7 (homeobox B7)
Species: Homo sapiens
Database: CollecTRI
Content: signed transcription factor to target gene interactions collected from curated and text-mined resources

Activated targets (8):
- CCND1 (cyclin D1): TRRUST; PMID 21474578
- EGFR (epidermal growth factor receptor): ExTRI, TRRUST; PMID 21690342
- FGF2 (fibroblast growth factor 2): DoRothEA-A, ExTRI, GEREDB, SIGNOR, TRRUST; PMID 16862184, 21183939, 8756643, 9681827
- MMP2 (matrix metallopeptidase 2): TRRUST; PMID 21183939
- PDGFA (platelet derived growth factor subunit A): TRRUST; PMID 21183939
- TNFRSF11B (TNF receptor superfamily member 11b): GEREDB; PMID 16405960
- VEGFA (vascular endothelial growth factor A): TRRUST; PMID 21183939
- WNT5A (Wnt family member 5A): TRRUST; PMID 21183939

Repressed targets (3):
- CDKN1B (cyclin dependent kinase inhibitor 1B): TRRUST; PMID 21474578
- THBS2 (thrombospondin 2): TRRUST; PMID 21183939
- DAPK1 (death associated protein kinase 1): TRRUST; PMID 17540169

Targets with no sign in the literature, counted as activated by default (12):
- GHRH (growth hormone releasing hormone): ExTRI; PMID 11731616
- CLDN1 (claudin 1): ExTRI; PMID 22719836
- CDX1 (caudal type homeobox 1): ExTRI; PMID 12124393
- CA1 (carbonic anhydrase 1): ExTRI; PMID 8612644
- NPPA (natriuretic peptide A): ExTRI; PMID 9584153
- KDM1A (lysine demethylase 1A): ExTRI; PMID 20713442
- SMARCA4 (SWI/SNF related BAF chromatin remodeling complex subunit ATPase 4): ExTRI; PMID 23449535
- MYH10 (myosin heavy chain 10): ExTRI; PMID 11139473
- PPP1R1B (protein phosphatase 1 regulatory inhibitor subunit 1B): ExTRI; PMID 22593050
- IAPP (islet amyloid polypeptide): ExTRI; PMID 8833653
- GH1 (growth hormone 1): ExTRI; PMID 1976240
- PRL (prolactin): ExTRI; PMID 9714537
